# AT3G26380, Melibiase family protein (Arabidopsis thaliana)

Lipid-related gene in the LIPID MAPS Proteome Database (LMP010611). Gene ID 822242. UniProt F4JCI4.

GO function: alpha-galactosidase activity (IBA)
GO process: glycoside catabolic process (IBA); glycosylceramide catabolic process (IBA); oligosaccharide metabolic process (IBA)
GO component: cell wall (IDA); cytoplasm (IBA); plant-type cell wall (IBA)
Domains: Aldolase-type TIM barrel; Glycoside hydrolase superfamily; Glycoside hydrolase, family 27; Glycosyl hydrolase, family 13, all-beta